Zeatin biosynthesis (pathway)

ModelSEED model template for archaea, version 6. Each reaction is followed by the functional roles that bring it into a model.

AMP + DMAPP => PPi + Isopentenyl-AMP (rxn02836; conditional)
H2O + Isopentenyl-AMP => Phosphate + H+ + Isopentenyl adenosine (rxn07858; gapfilling)
H2O + Isopentenyl adenosine <=> D-Ribose + N6-Dimethylallyladenine (rxn07861; gapfilling)
S-Adenosyl-L-methionine + N6-Dimethylallyladenine <=> H+ + 5-Methylthioadenosine + Discadenine (rxn02645; conditional)
ATP + DMAPP => PPi + H+ + Isopentenyl-ATP (rxn07841; conditional)
H2O + Isopentenyl-ATP => Phosphate + H+ + Isopentenyl-ADP (rxn07850; gapfilling)
H2O + Isopentenyl-ADP => Phosphate + H+ + Isopentenyl-AMP (rxn07851; gapfilling)
ADP + DMAPP => PPi + H+ + Isopentenyl-ADP (rxn07842; conditional)
H2O + trans-Zeatin riboside triphosphate => Phosphate + H+ + trans-Zeatin riboside diphosphate (rxn07852; gapfilling)
H2O + trans-Zeatin riboside diphosphate => Phosphate + H+ + trans-Zeatin riboside monophosphate (rxn11694; gapfilling)
H2O + trans-Zeatin riboside monophosphate => Phosphate + H+ + trans-Zeatin riboside (rxn11696; gapfilling)
H2O + trans-Zeatin riboside <=> D-Ribose + Zeatin (rxn07862; gapfilling)
UDP-glucose + Zeatin <=> UDP + O-beta-D-Glucosylzeatin (rxn01527; conditional)
H2O + Dihydrozeatin riboside monophosphate => Phosphate + H+ + Dihydrozeatin riboside (rxn07860; gapfilling)
H2O + Dihydrozeatin riboside <=> D-Ribose + Dihydrozeatin (rxn07863; gapfilling)
UDP-glucose + Dihydrozeatin <=> UDP + Dihydrozeatin-O-glucoside (rxn07865; conditional)
H2O + cis-Zeatin riboside monophosphate => Phosphate + H+ + cis-Zeatin riboside (rxn07868; gapfilling)
H2O + cis-Zeatin riboside <=> D-Ribose + cis-Zeatin (rxn07869; gapfilling)
UDP-glucose + cis-Zeatin <=> UDP + cis-Zeatin-O-glucoside (rxn05022; conditional)
UDP-xylose + Zeatin <=> UDP + O-beta-D-Xyloxylzeatin (rxn01528; conditional)
Zeatin + O-Acetyl-L-serine <=> Acetate + H+ + Lupinate (rxn02247; conditional)
NADP + Dihydrozeatin <=> NADPH + H+ + Zeatin (rxn03972; conditional)
UDP-glucose + Zeatin <=> UDP + trans-Zeatin-7-beta-D-glucoside (rxn07864; conditional)